Terpenoid backbone biosynthesis in Acetobacter fabarum
Subsystem of Ankrah2021 - Genome scale metabolic model of Drosophila gut microbe Acetobacter fabarum (BioModels MODEL2002040002), a genome-scale metabolic model of Acetobacter fabarum. It holds 11 reactions and 12 genes.

reaction | equation | compartment | EC | gene rule | PMID
DXPS: 1-deoxy-D-xylulose 5-phosphate synthase | Glyceraldehyde 3-phosphate + H+ + Pyruvate => CO2 + 1-deoxy-D-xylulose 5-phosphate | cytoplasm | 2.2.1.7 | HK20_01560 | -
DXPRIi: 1-deoxy-D-xylulose reductoisomerase | 1-deoxy-D-xylulose 5-phosphate + H+ + NADPH => 2-C-methyl-D-erythritol 4-phosphate + NADP+ | cytoplasm | 1.1.1.267 | HK20_09775 | -
MEPCT: 2-C-methyl-D-erythritol 4-phosphate cytidylyltransferase | 2-C-methyl-D-erythritol 4-phosphate + CTP + H+ => 4-(cytidine 5-diphospho)-2-C-methyl-D-erythritol + Diphosphate | cytoplasm | 2.7.7.60 | HK20_11805 | -
CDPMEK: 4-(cytidine 5'-diphospho)-2-C-methyl-D-erythritol kinase | 4-(cytidine 5-diphospho)-2-C-methyl-D-erythritol + ATP => 2-phospho-4-(cytidine 5-diphospho)-2-C-methyl-D-erythritol + ADP + H+ | cytoplasm | 2.7.1.148 | HK20_09025 | -
MECDPS: 2-C-methyl-D-erythritol 2,4-cyclodiphosphate synthase | 2-phospho-4-(cytidine 5-diphospho)-2-C-methyl-D-erythritol => 2-C-methyl-D-erythritol 2,4-cyclodiphosphate + CMP | cytoplasm | 4.6.1.12 | HK20_11805 | -
MECDPDH2: 2C-methyl-D-erythritol 2,4 cyclodiphosphate dehydratase | 2-C-methyl-D-erythritol 2,4-cyclodiphosphate + NADH => 1-hydroxy-2-methyl-2-(E)-butenyl 4-diphosphate + H2O + NAD+ | cytoplasm | 1.17.7.1 | HK20_01085 | -
DMPPS: 1-hydroxy-2-methyl-2-(E)-butenyl 4-diphosphate reductase (dmpp) | 1-hydroxy-2-methyl-2-(E)-butenyl 4-diphosphate + H+ + NADH => Dimethylallyl diphosphate + H2O + NAD+ | cytoplasm | 1.17.1.2 | HK20_12750 | -
DMATT: Dimethylallyltranstransferase | Dimethylallyl diphosphate + Isopentenyl diphosphate => Geranyl diphosphate + Diphosphate | cytoplasm | 2.5.1.1 | HK20_01945 or HK20_00750 or HK20_03710 or HK20_03715 or HK20_03720 | -
GRTT: Geranyltranstransferase | Geranyl diphosphate + Isopentenyl diphosphate => Farnesyl diphosphate + Diphosphate | cytoplasm | 2.5.1.10 | HK20_01945 or HK20_00750 or HK20_03710 or HK20_03715 or HK20_03720 | -
IPDPS: 1-hydroxy-2-methyl-2-(E)-butenyl 4-diphosphate reductase (ipdp) | 1-hydroxy-2-methyl-2-(E)-butenyl 4-diphosphate + H+ + NADH => H2O + Isopentenyl diphosphate + NAD+ | cytoplasm | 1.17.1.2 | HK20_12750 | -
MEVK | ATP + (R)-Mevalonate => R-5-Phosphomevalonate + ADP + H+ | cytoplasm | 2.7.1.36 | HK20_05595 | -

Genes: HK20_01560, HK20_09775, HK20_11805, HK20_09025, HK20_01085, HK20_12750, HK20_05595, HK20_01945, HK20_00750, HK20_03710, HK20_03715, HK20_03720